Relations of Homo sapiens KHDC3L in Comparative Toxicogenomics Database, through Pathway Commons

KHDC3L is affected by Resveratrol [PMID 23557933]; benzo[a]pyrene [PMID 27901495]; valproic acid [PMID 29154799].